LCMT1: innate immunity interactions
Curated in InnateDB. Organism: Homo sapiens.

- LCMT1 interacts with FXR2 (physical association). pull down, T cell, embryonic kidney cell line, PMID 16189514; affinity chromatography technology, PMID 16189514